Organism: Haemophilus ducreyi (strain 35000HP / ATCC 700724)

Sub-pathway: UDP from UMP (UMPK route)
Step 1 of 1: Uridylate kinase, gene pyrH (HD_1597), UniProt Q7VL82, EC 2.7.4.22
  UMP + ATP = UDP + ADP [RHEA:24400]
  Regulation: Allosterically activated by GTP. Inhibited by UTP.
  Location: Cytoplasm
  Function: Catalyzes the reversible phosphorylation of UMP to UDP.
  Evidence for the pathway: by sequence model

Sub-pathway: CTP from UDP
Step 2 of 2: CTP synthase, gene pyrG (HD_0373), UniProt Q7VNV5, EC 6.3.4.2
  UTP + L-glutamine + ATP + H2O = CTP + L-glutamate + ADP + phosphate + 2 H(+) [RHEA:26426]
  L-glutamine + H2O = L-glutamate + NH4(+) [RHEA:15889]
  UTP + NH4(+) + ATP = CTP + ADP + phosphate + 2 H(+) [RHEA:16597]
  Regulation: Allosterically activated by GTP, when glutamine is the substrate; GTP has no effect on the reaction when ammonia is the substrate. The allosteric effector GTP functions by stabilizing the protein conformation that binds the tetrahedral intermediate(s) formed during glutamine hydrolysis. Inhibited by the product CTP, via allosteric rather than competitive inhibition.
  Function: Catalyzes the ATP-dependent amination of UTP to CTP with either L-glutamine or ammonia as the source of nitrogen. Regulates intracellular CTP levels through interactions with the four ribonucleotide triphosphates.
  Evidence for the pathway: by sequence model

Pathway: CTP biosynthesis via de novo pathway (pyrimidine metabolism) in Haemophilus ducreyi (strain 35000HP / ATCC 700724).
